Source: MetaCyc pathway diagram

Processes:
1. all-trans-heptaprenyl diphosphate + 4-hydroxybenzoate => 3-heptaprenyl-4-hydroxybenzoate + diphosphate
2. H+ + 3-heptaprenyl-4-hydroxybenzoate => 2-heptaprenylphenol + CO2
3. H+ + O2 + NADPH + 2-heptaprenylphenol => H2O + 3-(all-trans-heptaprenyl)benzene-1,2-diol + NADP+
4. 3-(all-trans-heptaprenyl)benzene-1,2-diol + SAM => SAH + 2-methoxy-6-(all-trans-heptaprenyl)phenol + H+
5. H+ + O2 + NADPH + 2-methoxy-6-(all-trans-heptaprenyl)phenol => NADP+ + 2-methoxy-6-all trans-heptaprenyl-1,4-benzoquinol + H2O
6. 2-methoxy-6-all trans-heptaprenyl-1,4-benzoquinol + SAM => H+ + SAH + 6-methoxy-3-methyl-2-all-trans-heptaprenyl-1,4-benzoquinol
7. A(H2) + O2 + 6-methoxy-3-methyl-2-all-trans-heptaprenyl-1,4-benzoquinol => H2O + A + 3-demethylubiquinol-7
8. SAM + 3-demethylubiquinol-7 => SAH + ubiquinol-7 + H+

The pathway described above is: ubiquinol-7 biosynthesis (early decarboxylation)

Identifier: PWY-5855
